MNXR111562: 7-methylxanthine:oxygen oxidoreductase

Reaction: 7-methylxanthine (MNXM628) + O2 (MNXM735438) + H2O (WATER) = H2O2 (MNXM732620) + 7-Methyluric acid (MNXM8212)
Mass and charge balanced.
Compounds:
- 7-methylxanthine (MNXM628; chebi:48991), C6H6N4O2, charge 0, SMILES CN1C=NC2=C1C(=O)NC(=O)N2
- O2 (MNXM735438; chebi:15379), O2, charge 0, SMILES O=O
- H2O (WATER; mnx:WATER), H2O, charge 0, SMILES [H]O[H]
- H2O2 (MNXM732620; chebi:16240), H2O2, charge 0, SMILES [H]OO[H]
- 7-Methyluric acid (MNXM8212; chebi:80470), C6H6N4O3, charge 0, SMILES CN1C(=O)NC2=C1C(=O)NC(=O)N2
EC numbers: 1.17.3.2 (xanthine oxidase)

The same reaction in each source database:
- KEGG R07979 (7-methylxanthine:oxygen oxidoreductase): 7-Methylxanthine + Oxygen + H2O <=> 7-Methyluric acid + Hydrogen peroxide
- MetaCyc RXN-11521: 7-methylxanthine + dioxygen + H2O => 7-methylurate + hydrogen peroxide
- ModelSEED rxn07769 (7-methylxanthine:oxygen oxidoreductase; 7-methylxanthine oxidase; R07979): H2O + O2 + 7-Methylxanthine = H2O2 + 7-Methyluric acid
- VMH MXOR: O2 + Water + 7-Methylxanthine => Hydrogen peroxide + 7-Methyluric acid
